Sulfite reduction in Wolinella succinogenes (strain ATCC 29543 / DSM 1740 / CCUG 13145 / JCM 31913 / LMG 7466 / NCTC 11488 / FDC 602W) (Vibrio succinogenes)

Class: Sulfur metabolism

Member: Dissimilatory sulfite reductase MccA, gene mccA (WS0379), UniProt Q7MSJ8, EC 1.8.99.-
  [protein]-disulfide + hydrogen sulfide + 2 A + 3 H2O = [protein]-dithiol + sulfite + 2 AH2 + H(+) [RHEA:51676] PMID:22040142, PMID:25642962
  Cofactors: Cu(+), heme c
  Location: Periplasm
  Function: Respiratory sulfite reductase that catalyzes the reduction of sulfite to sulfide in a single step, consuming six electrons in the process (PubMed:22040142, PubMed:25642962). Required for sulfite respiration under anaerobic growth conditions (PubMed:22040142). Has only marginal activity with nitrite.
  Evidence for the pathway: curator inference
